Positive regulation of (Transcription of SOCS by STAT dimer) in JAK STAT pathway ( JAK-STAT pathway and regulation pathway Diagram )
Source: INOH, through Pathway Commons. Organism: Homo sapiens.
Pathway Commons derived these pairs by rule from the database's reactions. Any PMIDs belong to those reactions, and may not test the pair. Where INOH names a whole class, such as kinases, every member is listed, tested or not.

Network:
- ALK changes the state of STAT3 [PMID 8626374, 9153303, 9305919, 9724754, 10521505, 10542198 and 404 more].
- EGFR changes the state of STAT3 [PMID 7680434, 7741752, 8071311, 8140422, 8378774, 8378775 and 9 more].
- FGFR2 changes the state of STAT1 [PMID 9153303, 10918587, 17311277]; STAT3 [PMID 9153303, 10918587].
- FGFR3 changes the state of STAT1 [PMID 8197134, 9153303, 9724754, 10542198, 10645003, 10748192 and 133 more]; STAT3 [PMID 9153303, 10918587].
- FYN changes the state of STAT1 [PMID 9153303, 9355737, 10358045, 11369651, 12481435, 15007386 and 8 more]; STAT3 [PMID 8626374, 9153303, 9305919, 9344858, 9355737, 9484840 and 420 more]; STAT5A, STAT5B [PMID 9153303, 9355737, 10358045, 11369651, 12481435, 15007386 and 7 more].
- JAK1 changes the state of STAT1 [PMID 1281555, 7510216, 7512451, 7514165, 7521688, 7537214 and 183 more]; STAT2 [PMID 9153303, 12039028, 12040185, 14550502, 15166220, 18830264]; STAT3 [PMID 7510216, 7512451, 7521688, 7528668, 7537214, 7544001 and 67 more]; STAT4 [PMID 9153303, 9890938, 12039028, 15166220, 18830264, 24058793]; STAT5A [PMID 7479881, 7489741, 7521688, 7543676, 7568001, 7719937 and 164 more]; STAT5B [PMID 7479881, 7489741, 7521688, 7543676, 7568001, 7719937 and 36 more]; STAT6 [PMID 7544011, 7574495, 7760829, 8085155, 8602264, 8609418 and 16 more].
- JAK2 changes the state of STAT1 [PMID 1281555, 7510216, 7512451, 7514165, 7521688, 7537214 and 187 more]; STAT3 [PMID 7510216, 7512451, 7521688, 7574495, 7722452, 8140422 and 466 more]; STAT4 [PMID 7638186, 7722452, 9153303, 9890938, 10415122, 11114383 and 16 more]; STAT5A [PMID 7521688, 7537213, 7608147, 7720707, 7744007, 8197455 and 182 more]; STAT5B [PMID 7521688, 7537213, 7608147, 7720707, 7744007, 8197455 and 51 more]; STAT6 [PMID 7544011, 7574495, 7760829, 8085155, 8602264, 8609418 and 9 more].
- JAK3 changes the state of STAT3 [PMID 7528668, 7544001, 7568001, 7574495, 7719937, 7719938 and 12 more]; STAT5A [PMID 7479881, 7489741, 7543676, 7568001, 7719937, 7719938 and 156 more]; STAT5B [PMID 7479881, 7489741, 7543676, 7568001, 7719937, 7719938 and 26 more]; STAT6 [PMID 7544011, 7574495, 7760829, 8085155, 8602264, 8609418 and 12 more].
- KIT changes the state of STAT1, STAT3, STAT5A, STAT5B [PMID 9153303, 9355737, 10358045, 11369651, 12481435, 15007386 and 7 more].
- LCK changes the state of STAT1 [PMID 7544001, 7719937, 9153303, 9355737, 10358045, 10602027 and 10 more]; STAT3 [PMID 7528668, 7544001, 7568001, 7719937, 7719938, 9153303 and 23 more]; STAT5A [PMID 7479881, 7543676, 7568001, 7719937, 7719938, 7777534 and 151 more]; STAT5B [PMID 7479881, 7543676, 7568001, 7719937, 7719938, 7777534 and 23 more].
- MAP2K6 changes the state of STAT3 [PMID 9153303, 18791200].
- Each of MAP3K2, MAPK10, MAPK7 changes the state of STAT1, STAT2, STAT3, STAT4, STAT5A, STAT5B, STAT6 [PMID 9153303].
- MAPK1 changes the state of STAT1, STAT2, STAT4, STAT5B, STAT6 [PMID 9153303]; STAT3 [PMID 7543024, 9153303, 9305919, 9343414, 10521505, 10542198 and 187 more]; STAT5A [PMID 9153303, 10194762, 12407017, 20508164, 21712546, 22547687 and 11 more].
- MAPK14 changes the state of STAT3 [PMID 7543024, 8782827, 9153303, 9305919, 10201984, 10521505 and 189 more].
- MAPK3 changes the state of STAT1 [PMID 7543024, 9153303, 10542198, 10645003, 10748192, 10792030 and 92 more]; STAT2, STAT4, STAT5B, STAT6 [PMID 9153303]; STAT3 [PMID 7543024, 9153303, 9305919, 9343414, 10521505, 10542198 and 186 more]; STAT5A [PMID 9153303, 10194762, 12407017, 20508164, 21712546, 22547687 and 11 more].
- MAPK8 changes the state of STAT1, STAT2, STAT4, STAT5A, STAT5B [PMID 9153303]; STAT3 [PMID 7543024, 9153303, 9305919, 10521505, 10542198, 10660304 and 184 more]; STAT6 [PMID 9153303, 21123173].
- MET changes the state of STAT3 [PMID 9153303, 9440692, 11803465, 15838885, 16407846, 17967179 and 2 more].
- SRC changes the state of STAT1 [PMID 8197134, 9153303, 9355737, 9724754, 10358045, 10542198 and 142 more]; STAT3 [PMID 8626374, 9153303, 9154828, 9305919, 9344858, 9355737 and 423 more]; STAT5A [PMID 9153303, 9355737, 9573010, 9813040, 10358045, 10803464 and 136 more]; STAT5B [PMID 9153303, 9355737, 10358045, 11046040, 11369651, 11751923 and 71 more].
- SYK changes the state of STAT1 [PMID 7521688, 8197134, 8977235, 9153303, 9226159, 9724754 and 137 more]; STAT3, STAT5B [PMID 7521688, 8977235, 9153303, 9226159, 9864153, 17879956 and 1 more]; STAT5A [PMID 7521688, 8977235, 9153303, 9226159, 9573010, 9813040 and 130 more].
- TYK2 changes the state of STAT1 [PMID 7510216, 7512451, 7521688, 8140422, 8197134, 8232552 and 170 more]; STAT2 [PMID 9153303, 12039028, 12040185, 14550502, 15166220, 18830264]; STAT3 [PMID 7510216, 7512451, 7521688, 7722452, 8140422, 8626374 and 50 more]; STAT4 [PMID 7638186, 7722452, 9153303, 9890938, 10415122, 11114383 and 14 more]; STAT5A [PMID 7521688, 8977235, 9153303, 9226159, 9454765, 9864153 and 8 more]; STAT5B [PMID 7521688, 8977235, 9153303, 9226159, 9864153, 12039028 and 4 more]; STAT6 [PMID 9153303, 9531298, 12039028, 12704343, 16540365, 18502398 and 1 more].
- Each of ACVR1, ACVR1B, ACVR2A, ACVR2B, ACVRL1, AKT2, AKT3, AMHR2, ARAF, BMPR1A, BMPR1B, BMPR2, BRAF, BTK, CCNH, CDC7, CDK1, CDK2, CDK3, CDK4, CDK6, CDK7, CDK9, CHUK, CSK, CSNK1A1, CSNK1D, CSNK1E, CSNK1G1, CSNK1G2, CSNK1G3, FGFR2, FGFR4, FLT1, FLT4, GFRA1, GRK2, GRK3, GRK4, GRK5, GRK6, GRK7, IGF1R, IKBKG, INSR, IRAK2, IRAK4, ITK, KDR, LTK, MAP2K3, MAP2K4, MAP2K5, MAP2K6, MAP2K7, MAP3K1, MAP3K10, MAP3K11, MAP3K12, MAP3K13, MAP3K14, MAP3K2, MAP3K21, MAP3K3, MAP3K5, MAP3K7, MAP3K8, MAP3K9, MAP4K2, MAP4K3, MAPK10, MAPK11, MAPK13, MAPK7, MAPKAPK2, MAPKAPK3, MAPKAPK5, MET, MKNK1, MNAT1, MOS, NGFR, NLK, PAK1, PAK2, PAK4, PAK5, PAK6, PDGFRA, PDPK1, PLK1, PLK3, PRKAA1, PRKAA2, PRKAB1, PRKAB2, PRKACA, PRKACB, PRKACG, PRKAG1, PRKAG2, PRKAG3, PRKAR1A, PRKAR1B, PRKAR2A, PRKAR2B, PRKCA, PRKCB, PRKCG, PRKCH, PRKCI, PRKCQ, PRKCZ, PRKG1, PRKG2, PTK2, RAF1, RIPK1, RIPK3, RPS6KA1, RPS6KA2, RPS6KA6, RPS6KB1, RPS6KB2, RYK, TEC, TGFBR1, TGFBR2, WEE1, ZAP70 controls phosphorylation of STAT1, STAT2, STAT3, STAT4, STAT5A, STAT5B, STAT6 [PMID 9153303].
- AKT1 controls phosphorylation of STAT1 [PMID 9153303, 15284024]; STAT2, STAT3, STAT4, STAT5A, STAT5B, STAT6 [PMID 9153303].
- Each of ALK, FGFR1 controls phosphorylation of STAT1, STAT2, STAT4, STAT5A, STAT5B, STAT6 [PMID 9153303]; STAT3 [PMID 8626374, 9153303, 9305919, 9724754, 10521505, 10542198 and 402 more].
- Each of CAMK2A, CAMK2B, CAMK2D, CAMK2G controls phosphorylation of STAT1 [PMID 9153303, 11972023, 12817007, 15322115]; STAT2, STAT3, STAT4, STAT5A, STAT5B, STAT6 [PMID 9153303].
- CDK5 controls phosphorylation of STAT1, STAT2, STAT4, STAT5A, STAT5B, STAT6 [PMID 9153303]; STAT3 [PMID 7543024, 9153303, 9305919, 10521505, 10542198, 10660304 and 184 more].
- CDK8 controls phosphorylation of STAT1 [PMID 7543024, 9153303, 10542198, 10645003, 10748192, 10792030 and 92 more]; STAT2, STAT3, STAT4, STAT5A, STAT5B, STAT6 [PMID 9153303].
- EGFR controls phosphorylation of STAT1 [PMID 7657660, 7741752, 8378775, 8621573, 9153303, 12070153]; STAT2, STAT4, STAT5A, STAT6 [PMID 9153303]; STAT3 [PMID 7680434, 7741752, 8071311, 8140422, 8378774, 8378775 and 8 more]; STAT5B [PMID 9153303, 11751923].
- FGFR3 controls phosphorylation of STAT1 [PMID 8197134, 9153303, 9724754, 10542198, 10645003, 10748192 and 131 more]; STAT2, STAT3, STAT4, STAT5A, STAT6 [PMID 9153303]; STAT5B [PMID 9153303, 15105428].
- FYN controls phosphorylation of STAT1, STAT2, STAT4, STAT5A, STAT5B, STAT6 [PMID 9153303]; STAT3 [PMID 8626374, 9153303, 9305919, 9344858, 9484840, 9724754 and 409 more].
- Each of GSK3A, GSK3B controls phosphorylation of STAT1, STAT4, STAT5A, STAT5B, STAT6 [PMID 9153303]; STAT2 [PMID 9153303, 31843895]; STAT3 [PMID 7543024, 9153303, 9305919, 10521505, 10542198, 10660304 and 183 more].
- IKBKB controls phosphorylation of STAT1 [PMID 9153303, 27251275, 32209697]; STAT2, STAT3, STAT4, STAT5A, STAT5B, STAT6 [PMID 9153303].
- IKBKE controls phosphorylation of STAT1, STAT3, STAT4, STAT5A, STAT5B, STAT6 [PMID 9153303]; STAT2 [PMID 9153303, 32759968, 37036972].
- Each of IRAK1, MAPK9, PRKCE, RPS6KA3 controls phosphorylation of STAT1, STAT2, STAT4, STAT5A, STAT5B, STAT6 [PMID 9153303]; STAT3 [PMID 7543024, 9153303, 9305919, 10521505, 10542198, 10660304 and 183 more].
- JAK1 controls phosphorylation of STAT1 [PMID 1281555, 7510216, 7514165, 7537214, 7544001, 7690989 and 154 more]; STAT2 [PMID 9153303, 12039028, 12040185, 14550502]; STAT3 [PMID 7528668, 7537214, 7544001, 7568001, 7678052, 7719937 and 27 more]; STAT4 [PMID 9153303, 12039028]; STAT5A [PMID 7479881, 7489741, 7543676, 7568001, 7719937, 7719938 and 147 more]; STAT5B [PMID 7479881, 7489741, 7543676, 7568001, 7719937, 7719938 and 18 more]; STAT6 [PMID 7544011, 7760829, 8085155, 8602264, 8609418, 9045682 and 12 more].
- JAK2 controls phosphorylation of STAT1 [PMID 1281555, 7514165, 7537214, 7690989, 8156998, 8164674 and 158 more]; STAT2 [PMID 9153303, 10506573, 11369622, 12039028]; STAT3 [PMID 7722452, 8626374, 8631962, 8782827, 9038232, 9153303 and 435 more]; STAT4 [PMID 7638186, 7722452, 9153303, 9890938, 10415122, 11114383 and 10 more]; STAT5A [PMID 7537213, 7720707, 8671609, 8977232, 9153303, 9389692 and 147 more]; STAT5B [PMID 7537213, 7720707, 8671609, 8977232, 9153303, 9389692 and 15 more]; STAT6 [PMID 7544011, 7760829, 8085155, 8602264, 8609418, 9153303 and 5 more].
- JAK3 controls phosphorylation of STAT1 [PMID 7544001, 7719937, 8197134, 9153303, 9724754, 10542198 and 135 more]; STAT2, STAT4 [PMID 9153303, 12039028]; STAT3 [PMID 7528668, 7544001, 7568001, 7719937, 7719938, 9153303 and 5 more]; STAT5A [PMID 7479881, 7543676, 7568001, 7719937, 7719938, 7777534 and 146 more]; STAT5B [PMID 7479881, 7543676, 7568001, 7719937, 7719938, 7777534 and 15 more]; STAT6 [PMID 7544011, 7760829, 8085155, 8602264, 8609418, 9153303 and 8 more].
- KIT controls phosphorylation of STAT1 [PMID 9153303, 9355737]; STAT2, STAT3, STAT4, STAT6 [PMID 9153303]; STAT5A, STAT5B [PMID 9153303, 10358045].
- LCK controls phosphorylation of STAT1 [PMID 7544001, 7719937, 9153303, 10602027]; STAT2 [PMID 8197134, 9153303, 12105218, 15767445, 17088085, 17442890 and 11 more]; STAT3 [PMID 7528668, 7544001, 7568001, 7719937, 7719938, 9153303 and 10 more]; STAT4, STAT6 [PMID 9153303]; STAT5A [PMID 7479881, 7543676, 7568001, 7719937, 7719938, 7777534 and 140 more]; STAT5B [PMID 7479881, 7543676, 7568001, 7719937, 7719938, 7777534 and 11 more].
- Each of MAP2K1, MAP2K2 controls phosphorylation of STAT1, STAT2, STAT4, STAT5A, STAT5B, STAT6 [PMID 9153303]; STAT3 [PMID 7528668, 7544001, 7568001, 7719937, 7719938, 9153303 and 3 more].
- MAPK1 controls phosphorylation of STAT1, STAT2, STAT4, STAT5B, STAT6 [PMID 9153303]; STAT3 [PMID 7543024, 9153303, 9305919, 9343414, 10521505, 10542198 and 186 more]; STAT5A [PMID 9153303, 10194762, 12407017, 20508164, 21712546, 22547687 and 11 more].
- MAPK12 controls phosphorylation of STAT1, STAT3, STAT4, STAT5A, STAT5B, STAT6 [PMID 9153303]; STAT2 [PMID 8197134, 9153303, 12105218, 15767445, 17088085, 17442890 and 11 more].
- MAPK14 controls phosphorylation of STAT1 [PMID 7543024, 9153303, 10201984, 10542198, 10645003, 10748192 and 93 more]; STAT2, STAT5A, STAT5B, STAT6 [PMID 9153303]; STAT3 [PMID 7543024, 8782827, 9153303, 9305919, 10201984, 10521505 and 188 more]; STAT4 [PMID 9153303, 10903740, 10961885, 12213961, 19324872].
- MAPK3 controls phosphorylation of STAT1 [PMID 7543024, 9153303, 10542198, 10645003, 10748192, 10792030 and 92 more]; STAT2, STAT4, STAT5B, STAT6 [PMID 9153303]; STAT3 [PMID 7543024, 9153303, 9305919, 9343414, 10521505, 10542198 and 186 more]; STAT5A [PMID 9153303, 10194762, 12407017, 20508164, 21712546, 22547687 and 11 more].
- MAPK8 controls phosphorylation of STAT1, STAT2, STAT4, STAT5A, STAT5B [PMID 9153303]; STAT3 [PMID 7543024, 9153303, 9305919, 10521505, 10542198, 10660304 and 183 more]; STAT6 [PMID 9153303, 21123173].
- MTOR controls phosphorylation of STAT1, STAT2, STAT4, STAT5A, STAT5B, STAT6 [PMID 9153303]; STAT3 [PMID 8782827, 9153303, 10201984, 12023369, 14657353, 15522880 and 1 more].
- NTRK1 controls phosphorylation of STAT1, STAT2, STAT4, STAT5A, STAT5B, STAT6 [PMID 9153303]; STAT3 [PMID 8626374, 9153303, 9305919, 9724754, 10521505, 10542198 and 404 more].
- PDGFRB controls phosphorylation of STAT1 [PMID 9153303, 9484840, 10207096, 10380880]; STAT2, STAT4, STAT6 [PMID 9153303]; STAT3 [PMID 9153303, 9343414, 9344858, 9484840, 10207096, 10815799 and 3 more]; STAT5A, STAT5B [PMID 8703030, 9153303, 9484840, 10508235, 10642538].
- PRKCD controls phosphorylation of STAT1 [PMID 7543024, 9153303, 10542198, 10645003, 10748192, 10792030 and 93 more]; STAT2, STAT4, STAT5A, STAT5B, STAT6 [PMID 9153303]; STAT3 [PMID 7537214, 7543024, 7678052, 8140422, 8164674, 8272872 and 197 more].
- PTK2B controls phosphorylation of STAT1, STAT2, STAT3, STAT4, STAT5A, STAT6 [PMID 9153303]; STAT5B [PMID 9153303, 15105428].
- RIPK2 controls phosphorylation of STAT1, STAT2, STAT3, STAT5A, STAT5B, STAT6 [PMID 9153303]; STAT4 [PMID 7638186, 7722452, 9153303, 9890938, 11894097, 12023369 and 2 more].
- SRC controls phosphorylation of STAT1 [PMID 8197134, 9153303, 9724754, 10542198, 10645003, 10748192 and 131 more]; STAT2, STAT4, STAT6 [PMID 9153303]; STAT3 [PMID 8626374, 9153303, 9154828, 9305919, 9344858, 9484840 and 412 more]; STAT5A [PMID 9153303, 9573010, 9813040, 10803464, 10849428, 11046040 and 125 more]; STAT5B [PMID 9153303, 11046040, 11751923, 11875080, 12411494, 12456798 and 59 more].
- SYK controls phosphorylation of STAT1 [PMID 8197134, 9153303, 9724754, 10542198, 10645003, 10748192 and 131 more]; STAT2, STAT3, STAT4, STAT5B, STAT6 [PMID 9153303]; STAT5A [PMID 9153303, 9573010, 9813040, 10803464, 10849428, 11046040 and 124 more].
- TYK2 controls phosphorylation of STAT1 [PMID 7510216, 8197134, 9153303, 9454765, 9724754, 10201984 and 147 more]; STAT2 [PMID 9153303, 12039028, 12040185, 14550502]; STAT3 [PMID 7722452, 8782827, 9038232, 9153303, 10201984, 10433356 and 22 more]; STAT4 [PMID 7638186, 7722452, 9153303, 9890938, 10415122, 11114383 and 10 more]; STAT5A [PMID 9153303, 9454765, 12023369, 12039028, 14657353, 18653779]; STAT5B [PMID 9153303, 12039028]; STAT6 [PMID 9153303, 12039028, 12704343, 16540365, 18502398].
- Each of ACVR1, ACVR1B, ACVR2A, ACVR2B, ACVRL1, AKT1, AKT2, AKT3, ALK, AMHR2, ARAF, BMPR1A, BMPR1B, BMPR2, BRAF, BTK, CAMK2A, CAMK2B, CAMK2D, CAMK2G, CCNH, CDC7, CDK1, CDK2, CDK3, CDK4, CDK5, CDK6, CDK7, CDK8, CDK9, CHUK, CSK, CSNK1A1, CSNK1D, CSNK1E, CSNK1G1, CSNK1G2, CSNK1G3, EGFR, FGFR1, FGFR4, FLT1, FLT4, FYN, GFRA1, GRK2, GRK3, GRK4, GRK5, GRK6, GRK7, GSK3A, GSK3B, IGF1R, IKBKB, IKBKE, IKBKG, INSR, IRAK1, IRAK2, IRAK4, ITK, KDR, KIT, LTK, MAP2K3, MAP2K4, MAP2K5, MAP2K6, MAP2K7, MAP3K1, MAP3K10, MAP3K11, MAP3K12, MAP3K13, MAP3K14, MAP3K2, MAP3K21, MAP3K3, MAP3K5, MAP3K7, MAP3K8, MAP3K9, MAP4K2, MAP4K3, MAPK1, MAPK10, MAPK11, MAPK12, MAPK13, MAPK14, MAPK3, MAPK7, MAPK8, MAPK9, MAPKAPK2, MAPKAPK3, MAPKAPK5, MET, MKNK1, MNAT1, MOS, MTOR, NGFR, NLK, NTRK1, PAK1, PAK2, PAK4, PAK5, PAK6, PDGFRA, PDPK1, PLK1, PLK3, PRKAA1, PRKAA2, PRKAB1, PRKAB2, PRKACA, PRKACB, PRKACG, PRKAG1, PRKAG2, PRKAG3, PRKAR1A, PRKAR1B, PRKAR2A, PRKAR2B, PRKCA, PRKCB, PRKCD, PRKCE, PRKCG, PRKCH, PRKCI, PRKCQ, PRKCZ, PRKG1, PRKG2, PTK2, PTK2B, RAF1, RIPK1, RIPK3, RPS6KA1, RPS6KA2, RPS6KA3, RPS6KA6, RPS6KB1, RPS6KB2, RYK, SRC, SYK, TEC, TGFBR1, TGFBR2, WEE1, ZAP70 controls transport of STAT1, STAT2, STAT3, STAT4, STAT5A, STAT5B, STAT6 [PMID 9153303].
- Each of FGFR2, FGFR3 controls transport of STAT1 [PMID 9153303, 10918587, 17311277]; STAT2, STAT4, STAT5A, STAT5B, STAT6 [PMID 9153303]; STAT3 [PMID 9153303, 10918587].
- JAK1 controls transport of STAT1 [PMID 7544001, 7719937, 9153303, 10602027]; STAT2, STAT4, STAT6 [PMID 9153303]; STAT3 [PMID 7528668, 7544001, 7568001, 7719937, 7719938, 9153303 and 4 more]; STAT5A, STAT5B [PMID 7479881, 7543676, 7568001, 7719937, 7719938, 7777534 and 11 more].
- Each of JAK2, TYK2 controls transport of STAT1, STAT2, STAT3, STAT5A, STAT5B, STAT6 [PMID 9153303]; STAT4 [PMID 7638186, 7722452, 9153303, 9890938, 11114383, 11894097 and 3 more].
- Each of JAK3, LCK controls transport of STAT1 [PMID 7544001, 7719937, 9153303, 10602027]; STAT2, STAT4, STAT6 [PMID 9153303]; STAT3 [PMID 7528668, 7544001, 7568001, 7719937, 7719938, 9153303 and 3 more]; STAT5A, STAT5B [PMID 7479881, 7543676, 7568001, 7719937, 7719938, 7777534 and 11 more].
- Each of MAP2K1, MAP2K2 controls transport of STAT1, STAT2, STAT4, STAT5A, STAT5B, STAT6 [PMID 9153303]; STAT3 [PMID 7528668, 7544001, 7568001, 7719937, 7719938, 9153303 and 3 more].
- PDGFRB controls transport of STAT1 [PMID 9153303, 9484840, 10207096, 10380880]; STAT2, STAT3, STAT4, STAT5A, STAT5B, STAT6 [PMID 9153303].
- RIPK2 controls transport of STAT1, STAT2, STAT3, STAT5A, STAT5B, STAT6 [PMID 9153303]; STAT4 [PMID 7638186, 7722452, 9153303, 9890938, 11894097, 12023369 and 2 more].
- Found in complexes with one another: STAT1, STAT2, STAT3, STAT4, STAT5A, STAT5B, STAT6 [PMID 8662591, 8943351, 12039028, 12040185, 14681455, 15561601 and 2 more].

Genes (178): ACVR1, ACVR1B, ACVR2A, ACVR2B, ACVRL1, AKT1, AKT2, AKT3, ALK, AMHR2, ARAF, BMPR1A, BMPR1B, BMPR2, BRAF, BTK, CAMK2A, CAMK2B, CAMK2D, CAMK2G, CCNH, CDC7, CDK1, CDK2, CDK3, CDK4, CDK5, CDK6, CDK7, CDK8, CDK9, CHUK, CSK, CSNK1A1, CSNK1D, CSNK1E, CSNK1G1, CSNK1G2, CSNK1G3, EGFR, FGFR1, FGFR2, FGFR3, FGFR4, FLT1, FLT4, FYN, GFRA1, GRK2, GRK3, GRK4, GRK5, GRK6, GRK7, GSK3A, GSK3B, IGF1R, IKBKB, IKBKE, IKBKG, INSR, IRAK1, IRAK2, IRAK4, ITK, JAK1, JAK2, JAK3, KDR, KIT, LCK, LTK, MAP2K1, MAP2K2, MAP2K3, MAP2K4, MAP2K5, MAP2K6, MAP2K7, MAP3K1, MAP3K10, MAP3K11, MAP3K12, MAP3K13, MAP3K14, MAP3K2, MAP3K21, MAP3K3, MAP3K5, MAP3K7, MAP3K8, MAP3K9, MAP4K2, MAP4K3, MAPK1, MAPK10, MAPK11, MAPK12, MAPK13, MAPK14, MAPK3, MAPK7, MAPK8, MAPK9, MAPKAPK2, MAPKAPK3, MAPKAPK5, MET, MKNK1, MNAT1, MOS, MTOR, NGFR, NLK, NTRK1, PAK1, PAK2, PAK4, PAK5, PAK6, PDGFRA, PDGFRB, PDPK1, PLK1, PLK3, PRKAA1, PRKAA2, PRKAB1, PRKAB2, PRKACA, PRKACB, PRKACG, PRKAG1, PRKAG2, PRKAG3, PRKAR1A, PRKAR1B, PRKAR2A, PRKAR2B, PRKCA, PRKCB, PRKCD, PRKCE, PRKCG, PRKCH, PRKCI, PRKCQ, PRKCZ, PRKG1, PRKG2, PTK2, PTK2B, RAF1, RIPK1, RIPK2, RIPK3, RPS6KA1, RPS6KA2, RPS6KA3, RPS6KA6, RPS6KB1, RPS6KB2, RYK, SRC, STAT1, STAT2, STAT3, STAT4, STAT5A, STAT5B, STAT6, SYK, TEC, TGFBR1, TGFBR2, TYK2, WEE1, ZAP70